E2f5 (MGI:MGI:105091)
GO-CAM causal activity model. Organism: Mus musculus.

Annotated activities:
- E2f5 has DNA-binding transcription factor activity; input Trp73 [PMID 31028178]
- E2f5 has DNA-binding transcription factor activity [PMID 11591818]
- E2f5 acts causally upstream of or within G1/S transition of mitotic cell cycle [PMID 9553039]
- E2f5 acts causally upstream of or within animal organ morphogenesis [PMID 9553039]
- E2f5 acts causally upstream of or within regulation of cell cycle [PMID 9553039]
- E2f5 acts causally upstream of or within regulation of DNA-templated transcription [PMID 11591818]
- E2f5 has protein binding; input Tfdp1 [PMID 15448153]
Other statements:
- E2f5 (located in cytoplasm (part of neurecto-epithelial cell; part of metencephalon part of 4th ventricle choroid plexus)) [PMID 16172982]
- E2f5 (located in nuclear envelope) [PMID 11591818]
- E2f5 (located in nucleus (part of brain; part of neurecto-epithelial cell)) [PMID 16172982]
- E2f5 (located in nucleus (part of neurecto-epithelial cell; part of hindbrain)) [PMID 16172982]